Ortholog: potassium channel subfamily K, other eukaryote
KEGG ortholog K05389
Symbol: KCNKF

Functional classification
- KEGG Orthology (KO) > Brite Hierarchies > Protein families: signaling and cellular processes > Ion channels
- Ion channels > Voltage-gated cation channels > Potassium channel, two-pore domain (K2P)

Genes in model organisms
- Saccharomyces cerevisiae (budding yeast): TOK1
- Arabidopsis thaliana (thale cress): TPK4, KCO5, KCO6, KCO3, KCO2, KCO1
- Oryza sativa japonica (Japanese rice): 4325287, KCO1, KCO2, KCO3

Cross-references
- TC: 1.A.1.7
